Complex: Il-1 receptor-Il-1b complex
Organism: Mus musculus
Source: CORUM 5.0

Subunits:
1. Il1b
2. Il1r1
3. Il1rap